Exchange in Plasmodium falciparum
Subsystem of Plata2010_P_falciparum_iTH366 (BioModels MODEL1007060000), a genome-scale metabolic model of Plasmodium falciparum. It holds 110 reactions.

Boundary reactions, cytosol, leaves the system: 4 Hydroxy benzyl alcohol; 4 hydroxy 5 methyl 3 2H furanone.

Boundary reactions, extraorganism, both ways: 4 Aminobutanoate; Acetate_C2H3O2; Acetaldehyde_C2H4O; Adenine_C5H5N5; Adenosine_C10H13N5O4; 2 Oxoglutarate; L Alanine; L Arginine; L Asparagine; L Aspartate; Choline_C5H14NO; holesterol_C27H46O; Citrate_C6H5O7; CO2_CO2; L Cysteine; Cytidine_C9H13N3O5; Deoxyadenosine_C10H13N5O3; diacylglycerol; Decanoate n C100; Deoxycytidine_C9H13N3O4; Dodecanoate n C120; Deoxyguanosine_C10H13N5O4; Deoxyinosine_C10H12N4O4; Deoxyuridine_C9H12N2O5; Ethanolamine_C2H8NO; D Fructose 6 phosphate; Fe2_Fe; 6 hydroxymethyl dihydropterin; olate_C19H18N7O6; 4 Aminobenzoate; Formate_CH1O2; D Fructose; Fumarate_C4H2O4; D Glucose 6 phosphate; D Glucosamine; D Glucosamine 6 phosphate; D Glucose; L Glutamine; L Glutamate; Glycine_C2H5NO2; Glycerol_C3H8O3; Guanosine_C10H13N5O5; Oxidized glutathione; Reduced glutathione; Guanine_C5H5N5O; H_H; H2O_H2O; Hydrogen peroxide; Hexadecanoate n C160; Hexadecenoate n C161; L Histidine; Homocysteine; Hexanoate n C60; Hypoxanthine_C5H4N4O; L Isoleucine; phosphatidyl 1D myo inositol; myo Inositol; Inosine_C10H12N4O5; D Lactate; L Lactate; L Leucine; L Lysine; L Malate; Maltose_C12H22O11; D Mannose; L Methionine; Nicotinate_C6H4NO2; Ammonium_H4N; Nicotinamide_C6H6N2O; Nitric oxide NO; Nitrite_NO2; Nitrate_NO3; O2_O2; Superoxide anion; octadecanoate n C180; octadecenoate n C181; octanoate n C80; Ornithine_C5H13N2O2; L Phenylalanine; phosphatidylethanolamine_C3740H7244N100O800P100; Phosphatidylcholine_C4040H7844N100O800P100; Phosphate_HO4P; R Pantothenate; L Proline; Putrescine_C4H14N2; Riboflavin_C17H20N4O6; D Sorbitol; L Serine; Sulfate_O4S; Spermidine_C7H22N3; Succinate_C4H4O4; Thiamin_C12H17N4OS; L Threonine; Thymidine_C10H14N2O5; L Tryptophan; tetradecanoate n C140; tetradecenoate n C141; L Tyrosine; Uracil_C4H4N2O2; Urea_CH4N2O; Uridine_C9H12N2O6; L Valine; Xanthine_C5H4N4O2; Xanthosine 5 phosphate; Xanthosine_C10H12N4O6; 4 Amino 5 hydroxymethyl 2 methylpyrimidine.

Boundary reactions, extraorganism, leaves the system: Pyruvate_C3H3O3; Hemoglobin_R.